Pathway: L-arginine biosynthesis
Organism: Streptomyces avermitilis (strain ATCC 31267 / DSM 46492 / JCM 5070 / NBRC 14893 / NCIMB 12804 / NRRL 8165 / MA-4680)

Class: Amino-acid biosynthesis

Regulator: Arginine repressor, gene argR (SAV_6767), UniProt Q828A2
  Location: Cytoplasm
  Function: Regulates arginine biosynthesis genes.

Sub-pathway: L-ornithine and N-acetyl-L-glutamate from L-glutamate and N(2)-acetyl-L-ornithine (cyclic)
Step 1 of 1: Arginine biosynthesis bifunctional protein ArgJ, gene argJ (SAV_6764), UniProt Q828A5, EC 2.3.1.35, 2.3.1.1
  N(2)-acetyl-L-ornithine + L-glutamate = N-acetyl-L-glutamate + L-ornithine [RHEA:15349]
  L-glutamate + acetyl-CoA = N-acetyl-L-glutamate + CoA + H(+) [RHEA:24292]
  Location: Cytoplasm
  Function: Catalyzes two activities which are involved in the cyclic version of arginine biosynthesis: the synthesis of N-acetylglutamate from glutamate and acetyl-CoA as the acetyl donor, and of ornithine by transacetylation between N(2)-acetylornithine and glutamate.
  Evidence for the pathway: by sequence model

Sub-pathway: N(2)-acetyl-L-ornithine from L-glutamate
Step 1 of 4: Arginine biosynthesis bifunctional protein ArgJ, gene argJ (SAV_6764), UniProt Q828A5, EC 2.3.1.35, 2.3.1.1
  N(2)-acetyl-L-ornithine + L-glutamate = N-acetyl-L-glutamate + L-ornithine [RHEA:15349]
  L-glutamate + acetyl-CoA = N-acetyl-L-glutamate + CoA + H(+) [RHEA:24292]
  Location: Cytoplasm
  Evidence for the pathway: by sequence model
Step 2 of 4: Acetylglutamate kinase, gene argB (SAV_6765), UniProt Q828A4, EC 2.7.2.8
  N-acetyl-L-glutamate + ATP = N-acetyl-L-glutamyl 5-phosphate + ADP [RHEA:14629]
  Location: Cytoplasm
  Function: Catalyzes the ATP-dependent phosphorylation of N-acetyl-L-glutamate.
  Evidence for the pathway: by sequence model
Step 3 of 4: N-acetyl-gamma-glutamyl-phosphate reductase, gene argC (SAV_6763), UniProt Q828A6, EC 1.2.1.38
  N-acetyl-L-glutamate 5-semialdehyde + phosphate + NADP(+) = N-acetyl-L-glutamyl 5-phosphate + NADPH + H(+) [RHEA:21588]
  Location: Cytoplasm
  Function: Catalyzes the NADPH-dependent reduction of N-acetyl-5-glutamyl phosphate to yield N-acetyl-L-glutamate 5-semialdehyde.
  Evidence for the pathway: by sequence model
Step 4 of 4: Acetylornithine aminotransferase, gene argD (SAV_6766), UniProt Q828A3, EC 2.6.1.11
  N(2)-acetyl-L-ornithine + 2-oxoglutarate = N-acetyl-L-glutamate 5-semialdehyde + L-glutamate [RHEA:18049]
  Cofactors: pyridoxal 5'-phosphate
  Location: Cytoplasm
  Evidence for the pathway: by sequence model

Sub-pathway: carbamoyl phosphate from bicarbonate
Step 1 of 1: Carbamoyl phosphate synthase small chain, gene carA (SAV_6866), UniProt Q827Q8, EC 6.3.5.5
  hydrogencarbonate + L-glutamine + 2 ATP + H2O = carbamoyl phosphate + L-glutamate + 2 ADP + phosphate + 2 H(+) [RHEA:18633]
  L-glutamine + H2O = L-glutamate + NH4(+) [RHEA:15889]
  Evidence for the pathway: by sequence model
Step 1 of 1: Carbamoyl phosphate synthase large chain, gene carB (SAV_6867), UniProt Q827Q7, EC 6.3.4.16, 6.3.5.5
  hydrogencarbonate + L-glutamine + 2 ATP + H2O = carbamoyl phosphate + L-glutamate + 2 ADP + phosphate + 2 H(+) [RHEA:18633]
  hydrogencarbonate + NH4(+) + 2 ATP = carbamoyl phosphate + 2 ADP + phosphate + 2 H(+) [RHEA:18029]
  Cofactors: Mg(2+), Mn(2+)
  Function: Large subunit of the glutamine-dependent carbamoyl phosphate synthetase (CPSase). CPSase catalyzes the formation of carbamoyl phosphate from the ammonia moiety of glutamine, carbonate, and phosphate donated by ATP, constituting the first step of 2 biosynthetic pathways, one leading to arginine and/or urea and the other to pyrimidine nucleotides. The large subunit (synthetase) binds the substrates ammonia (free or transferred from glutamine from the small subunit), hydrogencarbonate and ATP and carries out an ATP-coupled ligase reaction, activating hydrogencarbonate by forming carboxy phosphate which reacts with ammonia to form carbamoyl phosphate.
  Evidence for the pathway: by sequence model

Sub-pathway: L-arginine from L-ornithine and carbamoyl phosphate
Step 1 of 3: Ornithine carbamoyltransferase, gene argF (SAV_2319), UniProt Q82KQ4, EC 2.1.3.3
  carbamoyl phosphate + L-ornithine = L-citrulline + phosphate + H(+) [RHEA:19513]
  Location: Cytoplasm
  Evidence for the pathway: by sequence model
Step 2 of 3: Argininosuccinate synthase, gene argG (SAV_6778), UniProt Q827Z1, EC 6.3.4.5
  L-citrulline + L-aspartate + ATP = 2-(N(omega)-L-arginino)succinate + AMP + diphosphate + H(+) [RHEA:10932]
  Location: Cytoplasm
  Evidence for the pathway: by sequence model
Step 3 of 3: Argininosuccinate lyase, gene argH (SAV_6779), UniProt Q827Z0, EC 4.3.2.1
  2-(N(omega)-L-arginino)succinate = fumarate + L-arginine [RHEA:24020]
  Location: Cytoplasm
  Evidence for the pathway: by sequence model
